Pathway figure: Exosome-transmitted lncRNA UFC1 promotes non-small-cell lung cancer progression by EZH2-mediated epigenetic silencing of PTEN expression
Paper: Exosome-transmitted lncRNA UFC1 promotes non-small-cell lung cancer progression by EZH2-mediated epigenetic silencing of PTEN expression. Xueyan Zang, et al. Cell Death Dis. 2020 Apr;11(4):215. PMC7118073, F7
Automatic matches of the figure's words to Homo sapiens gene names (unchecked): UFC1, EZH2, PTEN

Caption: Exosome-transmitted UFC1 epigenetically silences PTEN expression via binding to EZH2, which promotes Akt pathway activation and increases cell proliferation, migration and invasion in NSCLC.
